iUTI89_1310: Pyruvate Metabolism
Organism: Escherichia coli UTI89
11 reactions and 28 genes.

1. Acetate kinase, EC 2.7.2.15, 2.7.2.1
   Acetate + ATP <=> Acetyl phosphate + ADP  (cytosol)
   Genes: tdcD or UTI89_C2579 or purT
   Rhea 11354, 11355; KEGG R00315; MetaNetX MNXR95269

2. Phosphotransacetylase, EC 2.3.1.8
   Acetyl-CoA + Phosphate <=> Acetyl phosphate + CoA  (cytosol)
   Genes: pta or eutD
   Rhea 19521, 19523; KEGG R00230; MetaNetX MNXR103319

3. Acetyl-CoA synthetase, EC 6.2.1.1
   Acetate + ATP + CoA => Acetyl-CoA + AMP + Diphosphate  (cytosol)
   Genes: acs
   Rhea 23179, 23178; KEGG R00235; MetaNetX MNXR95413

4. Acetaldehyde dehydrogenase (acetylating), EC 1.2.1.10
   Acetaldehyde + CoA + NAD+ <=> Acetyl-CoA + H+ + NADH  (cytosol)
   Genes: adhE
   Rhea 23290, 23291; KEGG R00228; MetaNetX MNXR95210

5. Pyruvate synthase
   CoA + 2 Flavodoxin semi oxidized + Pyruvate <=> Acetyl-CoA + CO2 + 2 Flavodoxin reduced + H+  (cytosol)
   Genes: (fldA and ydbK) or (fldB and ydbK)
   MetaNetX MNXR103064

6. Alcohol dehydrogenase (ethanol), EC 1.1.1.71, 1.1.1.1
   Ethanol + NAD+ <=> Acetaldehyde + H+ + NADH  (cytosol)
   Genes: adhP or adhE or adhC
   Rhea 25292, 25290; KEGG R00754; MetaNetX MNXR95725

7. D-lactate dehydrogenase, EC 1.1.1.28
   D-Lactate + NAD+ <=> H+ + NADH + Pyruvate  (cytosol)
   Genes: dld or ldhA
   Rhea 16370, 16371; KEGG R00704; MetaNetX MNXR101037

8. Pyruvate formate lyase, EC 2.3.1.54
   CoA + Pyruvate => Acetyl-CoA + Formate  (cytosol)
   Genes: (pflA and pflB) or (pflA and tdcE) or (pflD and pflC) or ((pflA and pflB) and yfiD)
   Rhea 11847, 11845; KEGG R00212; MetaNetX MNXR102514

9. Formate-hydrogen lyase
   Formate + H+ => CO2 + Hydrogen  (cytosol)
   Genes: fdhF and (hycG and hycF and hycE and hycD and hycC and hycB)
   Rhea 27611, 27610; MetaNetX MNXR99594 Closed in the default model.

10. Pyruvate flavodoxin oxidoreductase, EC 1.2.7.-, 1.2.7.1
   CoA + Flavodoxin (oxidized) - obsolete + H+ + Pyruvate => Acetyl-CoA + CO2 + Flavodoxin (reduced) - obsolete  (cytosol)
   Genes: (fldA and ydbK) or (fldB and ydbK)
   KEGG R10866; MetaNetX MNXR102515

11. Oxaloacetate decarboxylase, EC 4.1.1.3, 1.1.1.38, 1.1.1.40
   H+ + Oxaloacetate => CO2 + Pyruvate  (cytosol)
   Genes: eda
   Rhea 15641, 15642; KEGG R00217; MetaNetX MNXR102097